A drug

[Properties]
- Formula: C21H20Cl2N6O3
- Exact mass: 474.0974
- Mol weight: 475.32

[Efficacy]
- Hypnotic

[Pathways of the targets]
- Neuroactive ligand-receptor interaction (hsa04080)
- GABAergic synapse (hsa04727)

[Metabolism]
- Enzyme: CES, CYP3A4

[Class]
- Neuropsychiatric agent
- DG01835  Benzodiazepine sedative-hypnotics
- DG03202  Hypnotic
- DG01567  GABA-A receptor agonist
- Metabolizing enzyme substrate
- DG01633  CYP3A/CYP3A4 substrate
- DG02913  CYP3A4 substrate
- DG02970  CES substrate

This drug is Rilmazafone (INN).
KEGG drug D08481

[Classification]
- Drug groups > Neuropsychiatric agent > DG01835  Benzodiazepine sedative-hypnotics > DG01307  Rilmazafone
- Drug groups > Neuropsychiatric agent > DG03202  Hypnotic > DG01307  Rilmazafone
- Drug groups > Neuropsychiatric agent > DG01567  GABA-A receptor agonist > DG01307  Rilmazafone
- Drug groups > Metabolizing enzyme substrate > DG01633  CYP3A/CYP3A4 substrate > DG02913  CYP3A4 substrate > DG01307  Rilmazafone
- Drug groups > Metabolizing enzyme substrate > DG02970  CES substrate > DG01307  Rilmazafone
- Target-based classification of drugs > Ion channels > Ligand-gated ion channels > GABA (ionotropic) > GABR
- Drug metabolizing enzymes and transporters [br08309.html] > Drug metabolizing enzymes

[Comment]
- Benzodiazepines
- Chemical structure group: DG01307
- Product (DG01307): D01564<JP>

[Cross-references]
- CAS: 99593-25-6
- PubChem: 96025167
- LigandBox: D08481
- J-GLOBAL: J22.811G
